MNXR195035: shikimate O-hydroxycinnamoyltransferase

Reaction: 5-O-Feruloylshikimate + CoA = feruloyl-CoA + shikimate
Not balanced or not checked.
Compounds:
- 5-O-Feruloylshikimate (MNXM1137357; sabiorkM:31767)
- CoA (MNXM727276; chebi:57287), C21H32N7O16P3S, charge -4, SMILES CC(C)(COP(=O)([O-])OP(=O)([O-])OC[C@H]1O[C@@H](N2C=NC3=C2N=CN=C3N)[C@H](O)[C@@H]1OP(=O)([O-])[O-])[C@@H](O)C(=O)NCCC(=O)NCCS
- feruloyl-CoA (MNXM1369394; chebi:14261), C31H44N7O19P3S, charge 0, SMILES COC1=C(O)C=CC(C=CC(=O)SCCNC(=O)CCNC(=O)[C@H](O)C(C)(C)COP(=O)(O)OP(=O)(O)OC[C@H]2O[C@@H](N3C=NC4=C3N=CN=C4N)[C@H](O)[C@@H]2OP(=O)(O)O)=C1
- shikimate (MNXM602; chebi:36208), C7H9O5, charge -1, SMILES O=C([O-])C1=C[C@@H](O)[C@@H](O)[C@H](O)C1
EC numbers: 2.3.1.133 (shikimate O-hydroxycinnamoyltransferase)

The same reaction in each source database:
- SABIO-RK 15621: Feruloyl-CoA + Shikimate = Coenzyme A + 5-O-Feruloylshikimate
